Pathways altered in brain metastases compared to primary NSCLC
Targeted DNA sequencing of non-small cell lung cancer identifies mutations associated with brain metastases. George D. Wilson, et al. Oncotarget. 2018 May 25;9(40):25957-25970. PMC5995256, Figure 5

(A) the PI3K/AKT and JAK/STAT signaling pathways and (B) the DNA Damage Response pathway. Red = gain of function, Blue = loss of function; Gray = inferred normal. Entities outlined in red are potential drug targets.

Text mining of the figure suggests these Homo sapiens genes: GRB2, ILK, PTEN, PDK1, MCL1, CDC37, TSC1, BAD, TSC2, RHEB, CTNNB1, CND, NANOG, EIF4E
